Published model iCB925: Glycine and Serine Metabolism
Organism: an organism that the file does not name
5 reactions and 9 genes.
The model file names no subsystems; reactions are grouped by the subsystem or pathway that their identifiers have in BiGG, VMH, KEGG or MetaCyc, so a group may be only a fragment of its pathway.

1. Glycerate kinase, EC 2.7.1.165, 2.7.1.31
   atp + glyc-R → 2pg + adp + h  (cytoplasm)
   Genes: Cbei_4479

2. Phosphoglycerate dehydrogenase, EC 1.1.1.95
   3pg + nad ⇌ 3php + h + nadh  (cytoplasm)
   Genes: Cbei_4594 or Cbei_4927

3. Phosphoserine transaminase, EC 2.6.1.52
   3php + glu-L → akg + pser-L  (cytoplasm)
   Genes: Cbei_0075

4. Phosphoserine phosphatase (L-serine), EC 3.1.3.3
   h2o + pser-L → pi + ser-L  (cytoplasm)
   Genes: Cbei_1022 or Cbei_4314

5. L-serine deaminase, EC 4.3.1.15, 4.3.1.17, 4.3.1.19
   ser-L → nh4 + pyr  (cytoplasm)
   Genes: Cbei_2232 or Cbei_4498 or Cbei_4499

Genes: Cbei_4479, Cbei_4594, Cbei_4927, Cbei_0075, Cbei_1022, Cbei_4314, Cbei_2232, Cbei_4498, Cbei_4499